Curated chemical-gene interactions, Comparative Toxicogenomics Database
Organism: Mus musculus

The compound results in increased expression of mRNA:
- Gdnf, Ngf (PMID 12770616)

The compound results in increased secretion of protein:
- Gdnf, Ngf (PMID 12770616)

Compound: Cabergoline (MeSH D000077465)
